# ARL2BP
Organism: Homo sapiens
Identifier: Q9Y2Y0
Protein name: ADP-ribosylation factor-like protein 2-binding protein

Regulation collected from pathway and interaction resources:
1. ATM (Serine-protein kinase ATM) acts on ARL2BP [SPIKE; PMID 17525332]
2. Binding partners, no direction known: ARL2 [BioGRID, DIP, ELM, HINT, HPRD, HuRI, InnateDB, IntAct, Lit-BM-17; PMID 11809823, 19368893, 10488091, 25502805, 29997244, 33961781, 25416956, 21988832, 27107012, 31515488, 32296183]; ARL3 [HINT, HPRD, HuRI, IntAct, Lit-BM-17; PMID 11303027, 33961781, 32296183, 27173435]; CFAP20 [HINT, HuRI, IntAct; PMID 33961781, 32296183]; RAC1 [SPIKE; PMID 20936779]

Intercellular roles and location: intracellular